GEMM_RNA_motif regulon
Desulfovibrio desulfuricans G20, RegPrecise 3

Biological process: Second messenger response
Effector: Cyclic diguanylate
Regulator family: RF01051
Regulog: GEMM_RNA_motif - Desulfovibrionales
Regulator type: RNA regulatory element
Size: 1 genes in 1 operons
Method: comparative genomics reconstruction; positions are relative to the first gene's start codon

Regulated operons:
Operon COG2204
  Element: GAGAATCAAGCCAAC... at -102 (score 42.7)
  COG2204 (Dde_0820): Two component, sigma54 specific, transcriptional regulator, Fis family
